Hypo-nutrition is characterized in tumor microenvironment
Key indexes and the emerging tool for tumor microenvironment editing. Xiaofeng Dai, et al. Am J Cancer Res. 2019;9(5):1027-1042. PMC6556601, F3

Hypo-nutrition is characterized in tumor microenvironment. Tumors (A) use glutamine to fuel alternative forms of metabolism and (B) activate autophagic degradation of macromolecules under hypo-nutrition. In (A), glucose deprivation in cancer cells stimulates a pathway whereby glutamine carbon is re-routed to acetyl-CoA. In (B), autophagy functions in degrading damaged organelles and their macromolecular components to provide recycled small molecule nutrients to feed intermediary metabolism under hypo-nutrition, and functions to eliminate defective mitochondria, thereby reducing ROS accumulation and improving cellular fitness.
